clpV2 (clpV2, PA1662)

Organism: Pseudomonas aeruginosa PAO1
Location: Cytoplasmic
General function: protein secretion by the type VI secretion system, protein metabolic process
Specific function: ATP binding